EC 3.1.1.75: poly(3-hydroxybutyrate) depolymerase (BRENDA) (part 1 of 6)
Reaction: [(R)-3-hydroxybutanoate]n + H2O = [(R)-3-hydroxybutanoate]n-x + [(R)-3-hydroxybutanoate]x
Class: Hydrolases > Acting on ester bonds > Carboxylic-ester hydrolases
Synonyms: PDI, PHB depolymerase, poly(3HB) depolymerase, poly[(R)-hydroxyalkanoic acid] depolymerase, poly(HA) depolymerase, poly(HA SCL) depolymerase, poly(hydroxybutyric) depolymerase, poly-beta-hydroxybutyrate depolymerase, poly-beta-hydroxybutyric acid depolymerase, polyhydroxybutyrate depolymerase, poly[D(-)-3-hydroxybutyrate] depolymerase, poly(3-hydroxyvalerate) depolymerase, PHV depolymerase, PHA depolymerase, PhaZ1-Z6, poly(3-hydroxyvaleric acid) depolymerase, P(3HB) depolymerase A, P(3HB) depolymerase B, P(3HV) depolymerase, PHB depolymerase inhibitor, PhaZ7, poly(3-hydroxybutyrate) depolymerase, PhaZd, PHBDP, PHB depolymerase A, PhaZ5, PhaZ1, intracellular poly(3-hydroybutyrate) depolymerase, PhaZ, polyhydroxyalkanoate depolymerase, MCL-PHA depolymerase, PhaZa1, poly(beta-hydroxybutyrate) depolymerase, P(3HB) depolymerase, i-PHA depolymerase, PhaZRpiT1, PhaZBm, medium chain length polyhydroxyalkanoate depolymerase, PhaZ-Th, poly[(R)-3-hydroxybutyrate] depolymerase, PhaZ7 depolymerase, poly(3-hydroxybutyrate) (PHB) depolymerase, poly (beta-hydroxybutyrate) depolymerase, PHB-depolymerase, P(3HB-co-3HV) depolymerase, PhaZSa, PhaZd1, PhaZ6, PhaZd2, PHAase I, PHAase II, AFUA_4G03560, intracellular poly(3-hydroxybutyrate) depolymerase, phaZ3
KEGG pathways: Butanoate metabolism

Protein in Ralstonia pickettii: studied in [Sugiyama 2004, Numata 2007, Hiraishi 2010]; P12625 (precursor) [Hiraishi 2006]; P12625 (T1) [Sugimoto 2008, Matsumoto 2008]; P12625 (gene phaZRpiT1) [Tan 2013]; P12625 [Tan 2014]; Q52155 (isolated from atmosphere in the laboratory, Japan) [Martinez-Tobin 2020]
Natural substrates and products in Ralstonia pickettii: poly[(R)-3-hydroxybutanoate]n + H2O -> poly[(R)-3-hydroxybutanoate]n-x + poly[(R)-3-hydroxybutanoate]x [Sugiyama 2004]; poly((R)-3-hydroxybutyrate) + H2O -> ? [Tan 2013, Tan 2014]; poly[(R)-3-hydroxybutyric acid] + H2O -> (R)-3-hydroxybutyric acid [Martinez-Tobin 2020]
Substrates and products in Ralstonia pickettii: poly[(R)-3-hydroxybutanoate]n + H2O -> poly[(R)-3-hydroxybutanoate]n-x + poly[(R)-3-hydroxybutanoate]x (linear 3-hydroxbutyrate dimer, trimer, tetramer, pentamer, cyclic 3-hydroxbutyrate trimer, pentamer, hexamer) [Sugiyama 2004]; [(R)-3-hydroxybutanoate]n + H2O -> [(R)-3-hydroxybutanoate]n-x + poly[(R)-3-hydroxybutanoate] [Hiraishi 2006]; adsorption of single molecules of the PHB depolymerase onto poly[(R)-3-hydroxybutyric acid] single crystals and the degradation of the single crystals in a phosphate buffer solution at 37°C by real-time atomic force microscopy is observed [Numata 2007]; poly(3-hydroxybutyrate) + H2O -> ? [Sugimoto 2008]; interaction between the substrate-binding domain (SBD) of P(3HB) depolymerase and various polymer substrates with different chemical structures, surface plasmon resonance (SPR) measurements [Matsumoto 2008]; poly(L-lactic acid) + H2O -> ? [Matsumoto 2008]; poly(R)-3-hydroxybutyrate + H2O -> ? [Matsumoto 2008]; poly((R)-3-hydroxybutyrate) + H2O -> ? [Hiraishi 2010]; 4-nitrophenyl acetate + H2O -> 4-nitrophenol + acetate [Tan 2013, Tan 2014]; 4-nitrophenyl butyrate + H2O -> 4-nitrophenol + butyrate [Tan 2013, Tan 2014]; 4-nitrophenyl hexanoate + H2O -> 4-nitrophenol + hexanoate [Tan 2013, Tan 2014]; 4-nitrophenyl pentanoate + H2O -> 4-nitrophenol + pentanoate [Tan 2013]; 4-nitrophenyl propionate + H2O -> 4-nitrophenol + propionate [Tan 2013, Tan 2014]; 4-nitrophenyl valerate + H2O -> 4-nitrophenol + valerate [Tan 2014]; degradation activity of different rPhaZs is compared using a simple PHB plate-based method, adapted to test for various pH and temperatures [Martinez-Tobin 2020]
Metals and ions in Ralstonia pickettii: Ca2+ (activates) [Tan 2013]
KM in Ralstonia pickettii: kinetics of random mutants, overview [Tan 2013]; 0.05 mM for 4-nitrophenyl hexanoate (recombinant mutant A66V/N251S/T290A, pH 7.0, 30°C) [Tan 2013]; 0.05 mM for 4-nitrophenyl pentanoate (recombinant mutant A66V/N251S/T290A, pH 7.0, 30°C) [Tan 2013]; 0.05 mM for 4-nitrophenyl hexanoate (recombinant mutant G108G/Q125L/R230R/K260M/T284S/G310G, pH 7.0, 30°C) [Tan 2013]; 0.06 mM for 4-nitrophenyl hexanoate (recombinant mutant A66V/T145S/N285D, pH 7.0, 30°C) [Tan 2013]; 0.06 mM for 4-nitrophenyl hexanoate (recombinant mutant S92S/G180D/I292F, pH 7.0, 30°C) [Tan 2013]; 0.06 mM for 4-nitrophenyl hexanoate (recombinant mutant T145S/S246T/T252T/S257T, pH 7.0, 30°C) [Tan 2013]; 0.07 mM for 4-nitrophenyl hexanoate (recombinant mutant A66V/N285D/G310G, pH 7.0, 30°C) [Tan 2013]; 0.09 mM for 4-nitrophenyl hexanoate (recombinant mutant A66V, pH 7.0, 30°C) [Tan 2013]; 0.09 mM for 4-nitrophenyl pentanoate (recombinant mutant A66V, pH 7.0, 30°C) [Tan 2013]; 0.09 mM for 4-nitrophenyl pentanoate (recombinant mutant S92S/G180D/I292F, pH 7.0, 30°C) [Tan 2013]; 0.09 mM for 4-nitrophenyl pentanoate (recombinant mutant T145S/S246T/T252T/S257T, pH 7.0, 30°C) [Tan 2013]; 0.09 mM for 4-nitrophenyl pentanoate (recombinant wild-type enzyme, pH 7.0, 30°C) [Tan 2013]; 0.1 mM for 4-nitrophenyl pentanoate (recombinant mutant A66V/N285D/G310G, pH 7.0, 30°C) [Tan 2013]; 0.1 mM for 4-nitrophenyl hexanoate (recombinant wild-type enzyme, pH 7.0, 30°C) [Tan 2013]; 0.16 mM for 4-nitrophenyl pentanoate (recombinant mutant A66V/T145S/N285D, pH 7.0, 30°C) [Tan 2013]; 0.16 mM for 4-nitrophenyl butyrate (recombinant mutant S92S/G180D/I292F, pH 7.0, 30°C) [Tan 2013]; 0.16 mM for 4-nitrophenyl butyrate (recombinant mutant T145S/S246T/T252T/S257T, pH 7.0, 30°C) [Tan 2013]; 0.19 mM for 4-nitrophenyl butyrate (recombinant mutant G108G/Q125L/R230R/K260M/T284S/G310G, pH 7.0, 30°C) [Tan 2013]; 0.23 mM for 4-nitrophenyl butyrate (recombinant mutant A66V, pH 7.0, 30°C) [Tan 2013]; 0.23 mM for 4-nitrophenyl butyrate (recombinant mutant A66V/N251S/T290A, pH 7.0, 30°C) [Tan 2013]; 0.24 mM for 4-nitrophenyl acetate (recombinant mutant A66V/N285D/G310G, pH 7.0, 30°C) [Tan 2013]; 0.24 mM for 4-nitrophenyl pentanoate (recombinant mutant G108G/Q125L/R230R/K260M/T284S/G310G, pH 7.0, 30°C) [Tan 2013]; 0.26 mM for 4-nitrophenyl acetate (recombinant mutant A66V, pH 7.0, 30°C) [Tan 2013]; 0.27 mM for 4-nitrophenyl propionate (recombinant wild-type enzyme, pH 7.0, 30°C) [Tan 2013]; 0.28 mM for 4-nitrophenyl acetate (recombinant mutant G108G/Q125L/R230R/K260M/T284S/G310G, pH 7.0, 30°C) [Tan 2013]
KM in Ralstonia pickettii: 0.29 mM for 4-nitrophenyl hexanoate (recombinant mutant T37A/N285Y, pH 7.0, 30°C) [Tan 2013]; 0.3 mM for 4-nitrophenyl hexanoate (recombinant mutant S92S/T145S/N285Y, pH 7.0, 30°C) [Tan 2013]; 0.31 mM for 4-nitrophenyl propionate (recombinant mutant A66V/N251S/T290A, pH 7.0, 30°C) [Tan 2013]; 0.32 mM for 4-nitrophenyl hexanoate (recombinant mutant N285Y, pH 7.0, 30°C) [Tan 2013]; 0.37 mM for 4-nitrophenyl butyrate (recombinant mutant A66V/N285D/G310G, pH 7.0, 30°C) [Tan 2013]; 0.38 mM for 4-nitrophenyl propionate (recombinant mutant S92S/G180D/I292F, pH 7.0, 30°C) [Tan 2013]; 0.38 mM for 4-nitrophenyl propionate (recombinant mutant T145S/S246T/T252T/S257T, pH 7.0, 30°C) [Tan 2013]; 0.41 mM for 4-nitrophenyl acetate (recombinant mutant A66V/N251S/T290A, pH 7.0, 30°C) [Tan 2013]; 0.41 mM for 4-nitrophenyl hexanoate (recombinant mutant T252T/S257T/N285D, pH 7.0, 30°C) [Tan 2013]; 0.43 mM for 4-nitrophenyl hexanoate (recombinant mutant T37A/N285D, pH 7.0, 30°C) [Tan 2013]; 0.45 mM for 4-nitrophenyl hexanoate (recombinant mutant N285D, pH 7.0, 30°C) [Tan 2013]; 0.46 mM for 4-nitrophenyl propionate (recombinant mutant A66V, pH 7.0, 30°C) [Tan 2013]; 0.46 mM for 4-nitrophenyl butyrate (recombinant mutant A66V/T145S/N285D, pH 7.0, 30°C) [Tan 2013]; 0.46 mM for 4-nitrophenyl pentanoate (recombinant mutant T37A/N285Y, pH 7.0, 30°C) [Tan 2013]; 0.51 mM for 4-nitrophenyl butyrate (recombinant mutant T252T/S257T/N285D, pH 7.0, 30°C) [Tan 2013]; 0.53 mM for 4-nitrophenyl propionate (recombinant mutant G108G/Q125L/R230R/K260M/T284S/G310G, pH 7.0, 30°C) [Tan 2013]; 0.54 mM for 4-nitrophenyl propionate (recombinant mutant T37A/N285Y, pH 7.0, 30°C) [Tan 2013]; 0.56 mM for 4-nitrophenyl acetate (recombinant mutant S92S/G180D/I292F, pH 7.0, 30°C) [Tan 2013]; 0.56 mM for 4-nitrophenyl acetate (recombinant mutant T145S/S246T/T252T/S257T, pH 7.0, 30°C) [Tan 2013]; 0.56 mM for 4-nitrophenyl butyrate (recombinant wild-type enzyme, pH 7.0, 30°C) [Tan 2013]; 0.58 mM for 4-nitrophenyl pentanoate (recombinant mutant S92S/T145S/N285Y, pH 7.0, 30°C) [Tan 2013]; 0.59 mM for 4-nitrophenyl pentanoate (recombinant mutant N285Y, pH 7.0, 30°C) [Tan 2013]; 0.63 mM for 4-nitrophenyl butyrate (recombinant mutant N285D, pH 7.0, 30°C) [Tan 2013]; 0.63 mM for 4-nitrophenyl butyrate (recombinant mutant T37A/N285Y, pH 7.0, 30°C) [Tan 2013]; 0.66 mM for 4-nitrophenyl acetate (recombinant mutant T37A/N285D, pH 7.0, 30°C) [Tan 2013]; 0.66 mM for 4-nitrophenyl pentanoate (recombinant mutant T37A/N285D, pH 7.0, 30°C) [Tan 2013]
KM in Ralstonia pickettii: 0.67 mM for 4-nitrophenyl butyrate (recombinant mutant T37A/N285D, pH 7.0, 30°C) [Tan 2013]; 0.67 mM for 4-nitrophenyl acetate (recombinant mutant T37A/N285Y, pH 7.0, 30°C) [Tan 2013]; 0.68 mM for 4-nitrophenyl propionate (recombinant mutant N285D, pH 7.0, 30°C) [Tan 2013]; 0.71 mM for 4-nitrophenyl pentanoate (recombinant mutant T252T/S257T/N285D, pH 7.0, 30°C) [Tan 2013]; 0.73 mM for 4-nitrophenyl acetate (recombinant wild-type enzyme, pH 7.0, 30°C) [Tan 2013]; 0.78 mM for 4-nitrophenyl butyrate (recombinant mutant N285Y, pH 7.0, 30°C) [Tan 2013]; 0.82 mM for 4-nitrophenyl acetate (recombinant mutant A66V/T145S/N285D, pH 7.0, 30°C) [Tan 2013]; 0.89 mM for 4-nitrophenyl pentanoate (recombinant mutant N285D, pH 7.0, 30°C) [Tan 2013]; 1.01 mM for 4-nitrophenyl propionate (recombinant mutant T252T/S257T/N285D, pH 7.0, 30°C) [Tan 2013]; 1.07 mM for 4-nitrophenyl propionate (recombinant mutant A66V/N285D/G310G, pH 7.0, 30°C) [Tan 2013]; 1.17 mM for 4-nitrophenyl propionate (recombinant mutant A66V/T145S/N285D, pH 7.0, 30°C) [Tan 2013]; 1.25 mM for 4-nitrophenyl butyrate (recombinant mutant S92S/T145S/N285Y, pH 7.0, 30°C) [Tan 2013]; 1.28 mM for 4-nitrophenyl propionate (recombinant mutant N285Y, pH 7.0, 30°C) [Tan 2013]; 1.29 mM for 4-nitrophenyl acetate (recombinant mutant N285D, pH 7.0, 30°C) [Tan 2013]; 1.29 mM for 4-nitrophenyl propionate (recombinant mutant T37A/N285D, pH 7.0, 30°C) [Tan 2013]; 1.35 mM for 4-nitrophenyl acetate (recombinant mutant N285Y, pH 7.0, 30°C) [Tan 2013]; 1.96 mM for 4-nitrophenyl acetate (recombinant mutant S92S/T145S/N285Y, pH 7.0, 30°C) [Tan 2013]; 2.43 mM for 4-nitrophenyl acetate (recombinant mutant T252T/S257T/N285D, pH 7.0, 30°C) [Tan 2013]; 2.7 mM for 4-nitrophenyl propionate (recombinant mutant S92S/T145S/N285Y, pH 7.0, 30°C) [Tan 2013]; kinetics of wild-type and mutant enzymes, overview [Tan 2014]
Function in Ralstonia pickettii: the enzyme has three functional domains to effectively degrade solid poly((R)-3-hydroxybutyrate) materials, and its catalytic domain catalyzes the ester bond cleavage of the substrate [Tan 2013]
Localisation in Ralstonia pickettii: extracellular [Sugiyama 2004, Sugimoto 2008, Hiraishi 2010, Martinez-Tobin 2020]
Source tissue in Ralstonia pickettii: culture fluid [Sugiyama 2004]
Variants in Ralstonia pickettii: L441H (mutant enzyme with lower degradation of denatured poly(R)-3-hydroxybutyrate and adsorption abilities. Lowering the affinity of the substrate-binding domain towards denatured poly(R)-3-hydroxybutyrate causes a decrease in the degradation rate without the loss of its hydrolytic activity for the polymer chain) [Hiraishi 2006]; N17-mutant unable to degrade poly(3-hydroxybutyrate), obtained with the random insertion of a minitransposon, Tn5. Mutant accumulates the poly(3-hydroxybutyrate) depolymerase in the periplasm and cytoplasm, and does not secrete the enzyme into the external medium [Sugimoto 2008]; L441H (CD spectra and hydrolytic activities for water-soluble substrates is found to be identical to those of wild-type enzyme, indicating that the mutations has no influence on their structures and their ability to cleave the ester bond. L441H and Y443H enzymes have lower poly((R)-3-hydroxybutyrate)-degrading activity than their wild-type counterpart. Surface plasmon resonance (SPR) analysis reveal that the mutation alters the association phase rather than the dissociation phase in the enzyme adsorption to the polymer surface) [Hiraishi 2010]; S445C (CD spectra and hydrolytic activities for water-soluble substrates is found to be identical to those of wild-type enzyme, indicating that the mutations has no influence on their structures and their ability to cleave the ester bond. S445C has higher poly((R)-3-hydroxybutyrate)-degrading activity than wild-type. Surface plasmon resonance (SPR) analysis reveal that the mutation alters the association phase rather than the dissociation phase in the enzyme adsorption to the polymer surface) [Hiraishi 2010]; Y443H (CD spectra and hydrolytic activities for water-soluble substrates is found to be identical to those of wild-type enzyme, indicating that the mutations has no influence on their structures and their ability to cleave the ester bond. L441H and Y443H enzymes have lower poly((R)-3-hydroxybutyrate)-degrading activity than their wild-type counterpart. Surface plasmon resonance (SPR) analysis reveal that the mutation alters the association phase rather than the dissociation phase in the enzyme adsorption to the polymer surface) [Hiraishi 2010]; A66V (random mutagenesis, the mutant enzymes shows increased activity with 4-nitrophenyl butyrate as compared to the wild-type enzyme) [Tan 2013]; A66V/N251S/T290A (random mutagenesis, the mutant enzymes shows altered activity with 4-nitrophenyl butyrate as compared to the wild-type enzyme) [Tan 2013]
Variants in Ralstonia pickettii: A66V/N285D/G310G (random mutagenesis, the mutant enzymes shows altered activity with 4-nitrophenyl butyrate as compared to the wild-type enzyme) [Tan 2013]; A66V/T145S/N285D (random mutagenesis, the mutant enzymes shows altered activity with 4-nitrophenyl butyrate as compared to the wild-type enzyme) [Tan 2013]; G108G/Q125L/R230R/K260M/T284S/G310G (random mutagenesis, the mutant enzymes shows altered activity with 4-nitrophenyl butyrate as compared to the wild-type enzyme) [Tan 2013]; mutated phaZRpiT1 genes generated by error-prone PCR are fused to the oprI gene from Pseudomonas aeruginosa to display them as anchored fusion proteins on Escherichia coli cell surface, screening for activity with 4-nitrophenyl butyrate. The wholecell catalysis is a promising and suitable tool to screen for PHB depolymerases with enhanced catalytic activity [Tan 2013]; N285D (site-directed mutagenesis, the mutant enzymes shows increased activity with 4-nitrophenyl butyrate as compared to the wild-type enzyme) [Tan 2013]; N285D/G310G (random mutagenesis, the mutant enzymes shows altered activity with 4-nitrophenyl butyrate as compared to the wild-type enzyme) [Tan 2013]; N285Y (random mutagenesis, the mutant enzymes shows increased activity with 4-nitrophenyl butyrate as compared to the wild-type enzyme) [Tan 2013]; S92S/G180D/I292F (random mutagenesis, the mutant enzymes shows altered activity with 4-nitrophenyl butyrate as compared to the wild-type enzyme) [Tan 2013]; S92S/T145S/N285Y (random mutagenesis, the mutant enzymes shows altered activity with 4-nitrophenyl butyrate as compared to the wild-type enzyme) [Tan 2013]; T145S/S246T/T252T/S257T (random mutagenesis, the mutant enzymes shows altered activity with 4-nitrophenyl butyrate as compared to the wild-type enzyme) [Tan 2013]; T252T/S257T/N285D (random mutagenesis, the mutant enzymes shows altered activity with 4-nitrophenyl butyrate as compared to the wild-type enzyme) [Tan 2013]; T37A/C51C/N285Y (random mutagenesis, the mutant enzymes shows altered activity with 4-nitrophenyl butyrate as compared to the wild-type enzyme) [Tan 2013]; T37A/N285D (random mutagenesis, the mutant enzymes shows altered activity with 4-nitrophenyl butyrate as compared to the wild-type enzyme) [Tan 2013]; the poly((R)-3-hydroxybutyrate)-degrading activities of N285X are reciprocally related to their pNPCn-hydrolyzing activities, with the exception of N285A and N285G, and that His residue could functionally substitute for Asn285 on poly((R)-3-hydroxybutyrate) degradation. Among the mutant enzymes, N285E displays the highest hydrolysis rate regardless of substrate concentration or carbon chain length. N285A has comparable hydrolysis rates to N285E at low substrate concentrations (0.1-0.4 mM) for all the substrates regardless of carbon chain lengths. N285H shows one of the lowest hydrolysis rates among the mutant enzymes regardless of substrate concentration or carbon chain length [Tan 2014]
Variants in Ralstonia pickettii: N285A (site-directed mutagenesis, mutation at position 285 in the C-terminal domain increases the hydrolytic activity for 4-nitrophenyl esters with carbon chain lengths of C2-C6) [Tan 2014]; N285D (site-directed mutagenesis, mutation at position 285 in the C-terminal domain increases the hydrolytic activity for 4-nitrophenyl esters with carbon chain lengths of C2-C6) [Tan 2014]; N285E (site-directed mutagenesis, mutation at position 285 in the C-terminal domain increases the hydrolytic activity for 4-nitrophenyl esters with carbon chain lengths of C2-C6) [Tan 2014]; N285G (site-directed mutagenesis, mutation at position 285 in the C-terminal domain increases the hydrolytic activity for 4-nitrophenyl esters with carbon chain lengths of C2-C6) [Tan 2014]; N285H (site-directed mutagenesis, mutation at position 285 in the C-terminal domain increases the hydrolytic activity for 4-nitrophenyl esters with carbon chain lengths of C2-C6) [Tan 2014]; N285Y (site-directed mutagenesis, mutation at position 285 in the C-terminal domain increases the hydrolytic activity for 4-nitrophenyl esters with carbon chain lengths of C2-C6) [Tan 2014]
Subunits in Ralstonia pickettii: the PHB depolymerase from Ralstonia pickettii T1 consists of catalytic, linker, and substrate-binding domains [Numata 2007]
pH optimum in Ralstonia pickettii: 7.5 (assay at) [Hiraishi 2010, Tan 2014]; 7 (esterase assay at) [Tan 2013]; 7.5 (poly((R)-3-hydroxybutyrate)-degrading activity assay at) [Tan 2013]; 5.4 [Martinez-Tobin 2020]
Temperature optimum in Ralstonia pickettii: 37 °C (assay at) [Hiraishi 2010, Tan 2014, Martinez-Tobin 2020]; 30 °C (esterase assay at) [Tan 2013]; 37 °C (poly((R)-3-hydroxybutyrate)-degrading activity assay at) [Tan 2013]
Temperature range in Ralstonia pickettii: 15-37 °C (inactive at 15°C, active at 37°C) [Martinez-Tobin 2020]
Cloning in Ralstonia pickettii: expression in Escherichia coli [Sugiyama 2004]; expressed in Escherichia coli [Sugimoto 2008, Hiraishi 2010]; gene phaZRpiT1, DNA and amino acid sequence determination and analysis of wild-type and mutant enzymes, recombinant expression of soluble His-tagged wild-type and mutant enzymes in Escherichia coli [Tan 2013]; gene phaZ, recombinant expression of C-terminally His-tagged enzyme in Escherichia coli strain Rosetta-gami B(DE3) from a vector including an N-terminal peIB leader sequence for periplasm localization of the protein [Martinez-Tobin 2020]
Purification in Ralstonia pickettii: wild-type and mutant enzyme L441H [Hiraishi 2006]; recombinant soluble His-tagged wild-type and mutant enzymes from Escherichia coli by nickel affinity chromatography [Tan 2013]; recombinant extracellular C-terminally His-tagged enzyme from Escherichia coli strain Rosetta-gami B(DE3) by nickel affinity chromatography and ultrafiltration [Martinez-Tobin 2020]
Names used in Ralstonia pickettii: PHBDP [Sugiyama 2004]; poly(3-hydroxybutyrate) depolymerase [Sugiyama 2004, Sugimoto 2008, Hiraishi 2010]; PhaZRpiT1 [Hiraishi 2006, Tan 2013, Tan 2014]; P(3HB) depolymerase [Matsumoto 2008]; poly[(R)-3-hydroxybutyrate] depolymerase [Matsumoto 2008, Tan 2013, Tan 2014]; PHB depolymerase [Tan 2013, Tan 2014, Martinez-Tobin 2020]; extracellular polyhydroxybutyrate depolymerase [Martinez-Tobin 2020]; PhaZ [Martinez-Tobin 2020]; phaZRsp [Martinez-Tobin 2020]

Protein in Paucimonas lemoignei: encodes 5 genes for poly(3-hydroxybutyrate)-hydrolysis, phaZ1-5, and 1 gene, phaZ6, for poly(3-hydroxyvalerate)-hydrolysis [Sch๖ber 2000]; studied in [Muller 1993, Behrends 1996, Kapetaniou 2005, Reinhardt 2002, Braaz 2002, Braaz 2003]; phaZ1 (P52090) [Park 2008]; phaZ7 (Q939Q9) [Papageorgiou 2008, Jendrossek 2013]; phaZ7 (Q939Q9) (isoform PhaZ7) [Kellici 2017]
Natural substrates and products in Paucimonas lemoignei: poly[(R)-3-hydroxybutanoate]n + H2O -> poly[(R)-3-hydroxybutanoate]n-x + poly[(R)-3-hydroxybutanoate]x (highest activities for PhaZ1-5 proteins) [Sch๖ber 2000]; poly[(R)-3-hydroxybutanoate]n + H2O -> poly[(R)-3-hydroxybutanoate]n-x + poly[(R)-3-hydroxybutanoate]x (highest activities for poly(3-hydroxybutyrate) depolymerases A and B, low activity for poly(3-hydroxyvaleric acid) depolymerase) [Muller 1993]; poly[(R)-3-hydroxybutanoate]n + H2O -> poly[(R)-3-hydroxybutanoate]n-x + poly[(R)-3-hydroxybutanoate]x [Behrends 1996, Braaz 2002]; poly[(R)-3-hydroxybutanoate]n + H2O -> poly[(R)-3-hydroxybutanoate]n-x + poly[(R)-3-hydroxybutanoate]x (specific for amorphous poly(3-hydroxybutyrate)) [Kapetaniou 2005]; poly[(R)-3-hydroxybutanoate]n + H2O -> poly[(R)-3-hydroxybutanoate]n-x + poly[(R)-3-hydroxybutanoate]x (specific for amorphous poly(3-hydroxbutyrate)) [Reinhardt 2002]; poly[(R)-3-hydroxybutanoate]n + H2O -> poly[(R)-3-hydroxybutanoate]n-x + poly[(R)-3-hydroxybutanoate]x (specific for amorphous PHB) [Braaz 2003]; poly(3-hydroxybutyrate) + H2O -> ? [Jendrossek 2013]
Substrates and products in Paucimonas lemoignei: poly(3-hydroxyvalerate)n + H2O -> poly(3-hydroxyvalerate)n-x + poly(3-hydroxyvalerate) (highest activity for PhaZ6 protein) [Sch๖ber 2000]; poly(3-hydroxybutyric acid) + H2O -> ? [Muller 1993]; poly(3-hydroxyvalerate)n + H2O -> poly(3-hydroxyvalerate)n-x + poly(3-hydroxyvalerate) (highest activity for poly(3-hydroxyvaleric acid) depolymerase, low activity for poly(3-hydroxybutyrate) depolymerases A and B) [Muller 1993]; poly[(R)-3-hydroxybutanoate]n + H2O -> poly[(R)-3-hydroxybutanoate]n-x + poly[(R)-3-hydroxybutanoate]x (specific for amorphous poly(3-hydroxbutyrate), inhibits hydrolysis of crystalline poly(3-hydroxbutyrate) by PHB depolymerases PhaZ2 and PhaZ5) [Reinhardt 2002]; 4-nitrophenyl butanoate + H2O -> 4-nitrophenol + butanoate (wild type lipase activity is rather low) [Braaz 2003]; 4-nitrophenyl hexanoate + H2O -> 4-nitrophenol + hexanoate (wild type lipase activity is rather low) [Braaz 2003]; 4-nitrophenyl octanoate + H2O -> 4-nitrophenol + octanoate (wild type lipase activity is rather low) [Braaz 2003]; p-nitrophenyl acetate + H2O -> p-nitrophenol + acetate [Braaz 2003]; p-nitrophenyl-decanoate + H2O -> p-nitrophenol + decanoate (wild type lipase activity is rather low) [Braaz 2003]; p-nitrophenyl-palmitate + H2O -> p-nitrophenol + palmitate (wild type lipase activity is rather low) [Braaz 2003]; poly[(R)-3-hydroxybutanoate]n + H2O -> poly[(R)-3-hydroxybutanoate]n-x + poly[(R)-3-hydroxybutanoate]x (specific for amorphous poly(3-hydroxybutyrate)) [Braaz 2003]; poly(3-hydroxybutyrate) + H2O -> ? [Papageorgiou 2008]; 4-nitrophenyl octanoate + H2O -> 4-nitrophenol + octanoate [Jendrossek 2013]
Inhibitors (-) in Paucimonas lemoignei: 2-propanol (partial inhibition of P(3HV) depolymerase) [Muller 1993]; dithioerythritol (complete inhibition of P(3HV) depolymerase at 4 mM, reversible by dithionitrobenzene) [Muller 1993]; EDTA (partial inhibition of P(3HV) depolymerase at concentrations higher than 5 mM) [Muller 1993]; ethanol (partial inhibition of P(3HV) depolymerase) [Muller 1993]; PMSF (partial inhibition at 0.5 mM) [Muller 1993]
KM in Paucimonas lemoignei: for poly(3-hydroxybutanoate)n (0.06 mg/ml, P(3HB) depolymerase B, 0.1 mg/ml, P(3HB) depolymerase A) [Muller 1993]; for poly(3-hydroxybutanoate)n (values in mg/ml) [Muller 1993]
Specific activity in Paucimonas lemoignei: 19.1 mg poly[(R)-3-hydroxybutanoate]/min * mg protein, P(3HB) depolymerase A, 15.9 mg poly[(R)-3-hydroxybutanoate]/min * mg protein, P(3HB) depolymerase B, 9.27 mg poly(3-hydroxyvaleric acid)/min * mg protein [Muller 1993]; 1 unit defined as the amount of protein required to hydrolyze 1 microg of poly(3-hydroxybutyrate) granules to soluble products per minute, 42000 U/mg [Braaz 2002]
Function in Paucimonas lemoignei: five amino acids, Y105, Y176, Y189, Y189, W207, that constitute the substrate binding site of the enzyme are all located at a single surface-exposed location of the enzyme [Jendrossek 2013]
Localisation in Paucimonas lemoignei: extracellular [Sch๖ber 2000, Muller 1993, Kapetaniou 2005, Reinhardt 2002, Braaz 2002, Braaz 2003]; extracellular (located in the periplasm when cultivated at 22°C but is efficiently secreted into the extracellular medium when cultivated at 37°C) [Park 2008]; periplasm (located in the periplasm when cultivated at 22°C but is efficiently secreted into the extracellular medium when cultivated at 37°C) [Park 2008]
Source tissue in Paucimonas lemoignei: cell culture [Sch๖ber 2000, Muller 1993]; culture fluid [Kapetaniou 2005, Braaz 2002, Braaz 2003]
Variants in Paucimonas lemoignei: C-terminal truncation, poly(3-hydroxybutyrate)-specific binding domain within the C-terminus [Behrends 1996]; A134G (PHB depolymerase activity similar to wild type) [Braaz 2003]; A134G, H135L (PHB depolymerase activity similar to wild type, 2fold lipase activity compared to wild type) [Braaz 2003]; D242A (no PHB depolymerase activity) [Braaz 2003]; D242N (no PHB depolymerase activity) [Braaz 2003]; D256A (PHB depolymerase activity similar to wild type) [Braaz 2003]; D256N (PHB depolymerase activity similar to wild type) [Braaz 2003]; H306A (no PHB depolymerase activity) [Braaz 2003]; H47A (no PHB depolymerase activity) [Braaz 2003]; S136A (no PHB depolymerase activity) [Braaz 2003]; S136C (no expression) [Braaz 2003]; S136T (20% PHB depolymerase activity) [Braaz 2003]; INPNC-PhaZ1 (fusion protein) [Park 2008]; INPNC-PhaZ1-INPNC-PrePhaZ1 fusion construct (does not affect growth of host cells) [Park 2008]; INPNC-PrePhaZ1 (fusion protein) [Park 2008]; PhaZ1-PrePhaZ1 fusion construct (construct containing PhaZ1 and its own N-terminal signal peptide (PrePhaZ1) enables the secretion of active PhaZ1 into the extracellular medium) [Park 2008]; PrePhaZ1 (N-terminal signal peptide) [Park 2008]; F198E (site-directed mutagenesis, the mutant shows similar activity compared to the wild-type enzyme) [Jendrossek 2013]; F251E (site-directed mutagenesis, the mutant shows reduced activity compared to the wild-type enzyme) [Jendrossek 2013]; F9E (site-directed mutagenesis, the mutant shows reduced activity compared to the wild-type enzyme) [Jendrossek 2013]; F9E/S136A (site-directed mutagenesis, inactive mutant) [Jendrossek 2013]; construction of a PhaZ7 variant with deletion of residues 202-208. Exchange of surface-exposed amino acids, Y105, Y176, Y189, Y189, W207, that constitute the substrate binding site of the enzyme, by less hydrophobic, hydrophilic or negatively charged residues reduces binding of the enzyme to substrate poly(3-hydroxybutyrate). Modifications of other residues at the enzyme surface, i.e. F9, Y66, Y103, Y124, Y169, Y172, Y173, F198, Y203, Y204, F251, and W252, have no effect on substrate binding [Jendrossek 2013]; S136A (site-directed mutagenesis, active site mutation, inactive mutant) [Jendrossek 2013]; S136A/?W202-V208 (site-directed mutagenesis, inactive mutant) [Jendrossek 2013]; S136A/W207E (site-directed mutagenesis, inactive mutant) [Jendrossek 2013]; S136A/W252E (site-directed mutagenesis, inactive mutant) [Jendrossek 2013]
Variants in Paucimonas lemoignei: S136A/Y176E (site-directed mutagenesis, inactive mutant) [Jendrossek 2013]; S136A/Y189E (site-directed mutagenesis, inactive mutant) [Jendrossek 2013]; S136A/Y190E (site-directed mutagenesis, inactive mutant) [Jendrossek 2013]; W202-V208 (site-directed mutagenesis, the mutant shows reduced activity compared to the wild-type enzyme) [Jendrossek 2013]; W207E (site-directed mutagenesis, the mutant shows reduced activity compared to the wild-type enzyme) [Jendrossek 2013]; W252E (site-directed mutagenesis, the mutant shows reduced activity compared to the wild-type enzyme) [Jendrossek 2013]; Y103A (site-directed mutagenesis, the mutant shows similar activity compared to the wild-type enzyme) [Jendrossek 2013]; Y103E (site-directed mutagenesis, the mutant shows increased activity compared to the wild-type enzyme) [Jendrossek 2013]; Y105A (site-directed mutagenesis, the mutant shows reduced activity compared to the wild-type enzyme) [Jendrossek 2013]; Y105E (site-directed mutagenesis, the mutant shows increased activity compared to the wild-type enzyme) [Jendrossek 2013]; Y105E (site-directed mutagenesis, the mutant shows reduced activity compared to the wild-type enzyme) [Jendrossek 2013]; Y105E/S136A (site-directed mutagenesis, inactive mutant) [Jendrossek 2013]; Y105E/S136A/Y189E (site-directed mutagenesis, inactive mutant, no substrate binding) [Jendrossek 2013]; Y105E/S136A/Y190E (site-directed mutagenesis, inactive mutant, no substrate binding) [Jendrossek 2013]; Y105E/Y189E (site-directed mutagenesis) [Jendrossek 2013]; Y105E/Y189E (site-directed mutagenesis, the mutant shows reduced activity compared to the wild-type enzyme) [Jendrossek 2013]; Y105E/Y190E (site-directed mutagenesis) [Jendrossek 2013]; Y105E/Y190E (site-directed mutagenesis, the mutant shows reduced activity compared to the wild-type enzyme) [Jendrossek 2013]; Y105F (site-directed mutagenesis, the mutant shows similar activity compared to the wild-type enzyme) [Jendrossek 2013]; Y124E (site-directed mutagenesis, the mutant shows reduced activity compared to the wild-type enzyme) [Jendrossek 2013]; Y169E (site-directed mutagenesis, the mutant shows increased activity compared to the wild-type enzyme) [Jendrossek 2013]; Y172A (site-directed mutagenesis, the mutant shows reduced activity compared to the wild-type enzyme) [Jendrossek 2013]; Y173S (site-directed mutagenesis, the mutant shows reduced activity compared to the wild-type enzyme) [Jendrossek 2013]; Y176E (site-directed mutagenesis, the mutant shows reduced activity compared to the wild-type enzyme) [Jendrossek 2013]
Variants in Paucimonas lemoignei: Y189A (site-directed mutagenesis, the mutant shows reduced activity compared to the wild-type enzyme) [Jendrossek 2013]; Y189E (site-directed mutagenesis, the mutant shows increased activity compared to the wild-type enzyme) [Jendrossek 2013]; Y189E (site-directed mutagenesis, the mutant shows reduced activity compared to the wild-type enzyme) [Jendrossek 2013]; Y190A (site-directed mutagenesis, the mutant shows reduced activity compared to the wild-type enzyme) [Jendrossek 2013]; Y190E (site-directed mutagenesis, the mutant shows increased activity compared to the wild-type enzyme) [Jendrossek 2013]; Y190E (site-directed mutagenesis, the mutant shows reduced activity compared to the wild-type enzyme) [Jendrossek 2013]; Y203S (site-directed mutagenesis, the mutant shows increased activity compared to the wild-type enzyme) [Jendrossek 2013]; Y204S (site-directed mutagenesis, the mutant shows reduced activity compared to the wild-type enzyme) [Jendrossek 2013]; Y66E (site-directed mutagenesis, the mutant shows reduced activity compared to the wild-type enzyme) [Jendrossek 2013]; Y66E/S136A (site-directed mutagenesis, inactive mutant) [Jendrossek 2013]; Y105E (mutant displays reduced binding to olyhydroxybutanoate) [Kellici 2017]
Subunits in Paucimonas lemoignei: monomer (1 * 53000, SDS-PAGE) [Muller 1993]; monomer (1 * 42000, SDS-PAGE) [Braaz 2002]; monomer [Papageorgiou 2008]
Molecular weight in Paucimonas lemoignei: 53000 Da (sucrose density gradient centrifugation) [Muller 1993]; 42000 Da (SDS-PAGE) [Braaz 2002]
pH optimum in Paucimonas lemoignei: 8 (P(3HB) depolymerase A, P(3HV) depolymerase) [Muller 1993]
Temperature optimum in Paucimonas lemoignei: 55 °C (P(3HV) depolymerase) [Muller 1993]; 65 °C (P(3HB) depolymerase A) [Muller 1993]; located in the periplasm when cultivated at 22°C but is efficiently secreted into the extracellular medium when cultivated at 37°C [Park 2008]

References:
[Sch๖ber 2000] Sch๖ber, U.; Thiel, C.; Jendrossek, D. Poly(3-hyddoxyvalerate) depolymerase of Pseudomonas lemoignei (2000), Appl. Environ. Microbiol., 66, 1385-1392.
[Muller 1993] Muller, B.; Jendrossek, D. Purification and properties of poly(3-hydroxyvaleric acid) depolymerase from Pseudomonas lemoignei (1993), Appl. Microbiol. Biotechnol., 37-8, 487-492.
[Behrends 1996] Behrends, A.; Klingbeil, B.; Jendrossek, D. Poly(3-hydroxybutyrate) depolymerases bind to their substrate by a C-terminal located substrate binding site (1996), FEMS Microbiol. Lett., 143, 191-194.
[Kapetaniou 2005] Kapetaniou, E.G.; Braaz, R.; Jendrossek, D.; Papageorgiou, A.C. Crystallization and preliminary x-ray analysis of a novel thermoalkalophilic poly(3-hydroxybutyrate) depolymerase (PhaZ7) from Paucimonas lemoignei (2005), Acta Crystallogr. Sect. F, F61, 479-481.
[Reinhardt 2002] Reinhardt, S.; Handrick, R.; Jendrossek, D. The PHB Depolymerase Inhibitor of Paucimonas lemoignei is a PHB depolymerase (2002), Biomacromolecules, 3, 823-827.
[Sugiyama 2004] Sugiyama, A.; Kobayashi, T.; Shiraki, M.; Saito, T. Roles of poly(3-hydroxybutyrate) depolymerase and 3HB-oligomer hydrolase in bacterial PHB metabolism (2004), Curr. Microbiol., 48, 424-427.
[Braaz 2002] Braaz, R.; Wong, S.L.; Jendrossek, D. Production of PHA depolymerase A (PhaZ5) from Paucimonas lemoignei in Bacillus subtilis (2002), FEMS Microbiol. Lett., 209, 237-241.
[Braaz 2003] Braaz, R.; Handrick, R.; Jendrossek, D. Identification and characterisation of the catalytic triad of the alkaliphilic thermotolerant PHA depolymerase PhaZ7 of Paucimonas lemoignei (2003), FEMS Microbiol. Lett., 224, 107-112.
[Hiraishi 2006] Hiraishi, T.; Hirahara, Y.; Doi, Y.; Maeda, M.; Taguchi, S. Effects of mutations in the substrate-binding domain of poly[(R)-3-hydroxybutyrate] (PHB) depolymerase from Ralstonia pickettii T1 on PHB degradation (2006), Appl. Environ. Microbiol., 72, 7331-7338.
[Numata 2007] Numata, K.; Yamashita, K.; Fujita, M.; Tsuge, T.; Kasuya, K.; Iwata, T.; Doi, Y.; Abe, H. Adsorption and hydrolysis reactions of poly(hydroxybutyric acid) depolymerases secreted from Ralstonia pickettii T1 and Penicillium funiculosum onto poly[(R)-3-hydroxybutyric acid] (2007), Biomacromolecules, 8, 2276-2281.
[Sugimoto 2008] Sugimoto, A.; Shiraki, M.; Hatakeyama, S.; Saito, T. Secretion pathway for the poly(3-hydroxybutyrate) depolymerase in Ralstonia pickettii T1 (2008), Antonie van Leeuwenhoek, 94, 223-232.
[Matsumoto 2008] Matsumoto, N.; Fujita, M.; Hiraishi, T.; Abe, H.; Maeda, M. Adsorption characteristics of P(3HB) depolymerase as evaluated by surface plasmon resonance and atomic force microscopy (2008), Biomacromolecules, 9, 3201-3207.
[Park 2008] Park, S.W.; Chung, M.G.; Lee, H.Y.; Kim, J.Y.; Rhee, Y.H. Stable expression and secretion of polyhydroxybutyrate depolymerase of Paucimonas lemoignei in Escherichia coli (2008), J. Microbiol., 46, 662-669.
[Papageorgiou 2008] Papageorgiou, A.C.; Hermawan, S.; Singh, C.B.; Jendrossek, D. Structural basis of poly(3-hydroxybutyrate) hydrolysis by PhaZ7 depolymerase from Paucimonas lemoignei (2008), J. Mol. Biol., 382, 1184-1194.
[Hiraishi 2010] Hiraishi, T.; Komiya, N.; Matsumoto, N.; Abe, H.; Fujita, M.; Maeda, M. Degradation and adsorption characteristics of PHB depolymerase as revealed by kinetics of mutant enzymes with amino acid substitution in substrate-binding domain (2010), Biomacromolecules, 11, 113-119.
[Tan 2013] Tan, L.T.; Hiraishi, T.; Sudesh, K.; Maeda, M. Directed evolution of poly[(R)-3-hydroxybutyrate] depolymerase using cell surface display system: functional importance of asparagine at position 285 (2013), Appl. Microbiol. Biotechnol., 97, 4859-4871.
[Tan 2014] Tan, L.T.; Hiraishi, T.; Sudesh, K.; Maeda, M. Effects of mutation at position 285 of Ralstonia pickettii T1 poly[(R)-3-hydroxybutyrate] depolymerase on its activities (2014), Appl. Microbiol. Biotechnol., 98, 7061-7068.
[Jendrossek 2013] Jendrossek, D.; Hermawan, S.; Subedi, B.; Papageorgiou, A.C. Biochemical analysis and structure determination of Paucimonas lemoignei poly(3-hydroxybutyrate) (PHB) depolymerase PhaZ7 muteins reveal the PHB binding site and details of substrate-enzyme interactions (2013), Mol. Microbiol., 90, 649-664.
[Kellici 2017] Kellici, T.; Mavromoustakos, T.; Jendrossek, D.; Papageorgiou, A. Crystal structure analysis, covalent docking, and molecular dynamics calculations reveal a conformational switch in PhaZ7 PHB depolymerase (2017), Proteins, 85, 1351-1361 .
[Martinez-Tobin 2020] Martinez-Tobin, D.; Waters, B.; Elias, A.; Sauvageau, D. Streamlined production, purification, and characterization of recombinant extracellular polyhydroxybutyrate depolymerases (2020), MicrobiologyOpen, 9, e1001.